MNXR183537: reaction in the MetaNetX namespace

Reaction: CMP (MNXM1103302) + N-acetyl-alpha-neuraminyl-(2->6)-beta-D-galactosyl-(1->4)-N-acetyl-beta-D-glucosamine (MNXM4461) = CMP-N-acetyl-beta-neuraminate (MNXM1103953) + Beta-D-Galactosides (MNXM491863)
Not balanced or not checked.
EC numbers: 2.4.99.1 (Transferred entry: 2.4.3.1)

The same reaction in each source database:
- ModelSEED rxn40546: CMP-N-acetylneuraminate + Beta-D-Galactosides = CMP + H+ + alpha-N-Acetylneuraminyl-2,6-beta-D-galactosyl-1,4-N-acetyl-beta-D- glucosamine
